Carbohydrate degradation in Saccharomyces cerevisiae (strain ATCC 204508 / S288c) (Baker's yeast)

Class: Carbohydrate degradation

Member: Cytosolic neutral trehalase, gene NTH1 (YDR001C), UniProt P32356, EC 3.2.1.28
  alpha,alpha-trehalose + H2O = alpha-D-glucose + beta-D-glucose [RHEA:32675] PMID:22320399, PMID:29087344, PMID:10527941, PMID:8444853
  Cofactors: Ca(2+)
  Regulation: Activated by calcium (PubMed:22320399). Activated by protein kinase A (PKA)-mediated phosphorylation (PubMed:22320399).
  Location: Cytoplasm
  Function: Hydrolyzes intracellular trehalose to glucose (Probable) (PubMed:22320399, PubMed:29087344). The disaccharide trehalose serves as a storage carbohydrate that is mobilized during nutrient stress (Probable). Regulates the level of trehalose as a protectant for cell integrity during heat stress (PubMed:7730323, PubMed:7883049).
  Evidence for the pathway: curator inference
